EC 3.4.24.20: peptidyl-Lys metalloendopeptidase (BRENDA)
Reaction: Preferential cleavage in proteins: -Xaa-/-Lys- (in which Xaa may be Pro)
Class: Hydrolases > Acting on peptide bonds (peptidases) > Metalloendopeptidases
Synonyms: Proteinase, peptidyllysine metallo-, Peptidyllysine metalloproteinase, Armillaria mellea neutral proteinase, EC 3.4.99.32, EC 3.4.99.30, MEP, GFMEP, POMEP, aspzincin metalloendopeptidase, peptidyl-Lys metalloendopeptidase, Lys-N, peptidyl-Lys metallopeptidase, LysN, Am-LysN, aspzincin metalloprotease

Doonan, S.; Doonan, H.J.; Hanford, R.; Vernon, C.A.; Walker, J.M.; Da S.Airoldi, L.P.; Bossa, F.; Barra, D.; Carloni, M.; Fasella, P.; Riva, F. The primary structure of aspartate aminotransferase from pig heart muscle. Digestion with a proteinase having specificity for lysine residues (1975), Biochem. J., 149, 497-506.
Organisms: Armillaria mellea
Protein: basidomycete, honey fungus
Substrates and products: Carboxymethylated aspartate aminotransferase + H2O -> ? (from pig heart muscle, cleavage at 12 of 19 Lys and 3 of 26 Arg)
Temperature optimum: 37 °C (assay at)

Lewis, W.G.; Basford, J.M.; Wlatoon, P.L. Specificity and inhibition studies of Armillaria mellea protease (1978), Biochim. Biophys. Acta, 522, 551-560.
Organisms: Armillaria mellea
Protein: basidomycete, honey fungus
Substrates and products: Azocoll + H2O -> ? (general protease substrate); Glucagon + H2O -> ? (cleavage site: Ser11-Lys12, 2 products); major peptide bond specificity of Armillaria mellea enzyme towards bonds where Lys residue contributes an alpha-amino group; Oxidized ribonuclease A + H2O -> ? (cleavage sites: -Xaa-Lys-, multiple products); S-Carboxymethyl lysozyme + H2O -> ? (cleavage sites: -Xaa-Lys-, multiple products); S-Carboxymethyl pepsinogen + H2O -> ? (cleavage sites: -Xaa-Lys-, 9 peptide products); Vasopressin + H2O -> ? (lysine-vasopressin); Vasopressin + H2O -> ? (native and oxidized form, cleavage site: Pro7-Lys8, 2 product peptides)
Metals and ions: Zinc (requirement, 1 atom per molecule of native enzyme)
Inhibitors (-): 1,10-phenanthroline; 2,2'-bipyridine; ethylamine; imidazole; L-arginine (weak); L-lysine; L-ornithine (weak); methylamine; n-Propylamine; S-2-aminoethylcysteine
Source tissue: pileus
Subunits: monomer (1 * 13500, Armillaria mellea, SDS-PAGE)
Molecular weight: amino acid composition; 13500 Da (1 * 13500, Armillaria mellea, SDS-PAGE); 14000 Da (Armillaria mellea, gel filtration); 16650 Da (Armillaria mellea, most probable MW deduced from amino acid composition)
pH optimum: 6.5-7.5 (broad, azocoll as substrate)
pH range: 4.8-9.3 (about half-maximal activity at pH 4.8 and 9.3, azocoll as substrate)
Temperature optimum: 30 °C (assay at)

Barry, F.P.; Doonan, S.; Ross, C.A. Cleavage by trypsin and by the proteinase from Armillaria mellea at epsilon-N-formyl-lysine residues (1981), Biochem. J., 193, 737-742.
Organisms: Armillaria mellea
Protein: basidomycete, honey fungus
Substrates and products: Melittin + H2O -> ? (i.e. bee venom peptide, native or formylated, cleaves at Lys7, Lys21 and Lys23 residues or formyl-Lys residues)

Nonaka, T.; Ishikawa, H.; Tsumuraya, Y.; Hashimoto, Y.; Dohmae, N.; Takio, K. Characterization of a thermostable lysine-specific metalloendopeptidase from the fruiting bodies of a basidiomycete, Grifola frondosa (1995), J. Biochem., 118, 1014-1020.
Organisms: Grifola frondosa
Protein: i.e. Maitake, var. S.F.Gray
Substrates and products: azocasein + H2O -> ?; Azocoll + H2O -> ? (general protease substrate); Bovine serum albumin + H2O -> ?; Congo red elastin + H2O -> ?; Equine heart cytochrome c + H2O -> ? (cleaves-X-Lys bonds); specific cleavage of acyl-Lys bonds (-X-Lys-) in polypeptides; protamine sulfate + H2O -> ?
Metals and ions: Ca2+ (activation, zinc-depleted apoenzyme); Co2+ (activation, zinc-depleted apoenzyme); Mn2+ (activation, 0.1 mM, native enzyme and zinc-depleted apoenzyme); Zinc (requirement, 1 atom per molecule of native enzyme); Zinc (Zn2+ activates zinc-depleted apoenzyme); Zinc (atomic absorption spectroscopy)
Inhibitors (-): 1,10-phenanthroline (strong, caseinolytic activity); 2,2'-bipyridine (strong, caseinolytic activity); 2-mercaptoethanol (weak, caseinolytic activity); 6-aminohexanoic acid (caseinolytic activity); agmatine (caseinolytic activity); antipain (weak, caseinolytic activity); Ba2+ (1 mM, weak, caseinolytic activity); Ca2+ (1 mM, weak, caseinolytic activity); Co2+ (0.1 mM, caseinolytic activity); Cu2+ (1 mM, caseinolytic activity); dithiothreitol (caseinolytic activity; strong); DL-homoarginine (caseinolytic activity); EDTA (fully restorable by Ca2+; fully restorable by Zn2+, Mn2+, Co2+; strong, caseinolytic activity); Hg2+ (strong, caseinolytic activity); L-aminobutyric acid (caseinolytic activity); L-arginine (caseinolytic activity); L-lysine (caseinolytic activity); L-Lysine ethylester (caseinolytic activity); L-ornithine (caseinolytic activity); Mg2+ (1 mM, weak, caseinolytic activity); no inhibition (of caseinolytic activity) by chymostatin, iodoacetate, leupeptin; PMSF; zinc acetate, elastatinal, Lys-Lys, 4 M urea; p-chloromercuribenzoate (not); phosphoramidon (weak, caseinolytic activity); tosyl-Lys chloromethyl ketone (not); tosyl-Phe chloromethyl ketone (weak, caseinolytic activity)
Localisation: cytosol
Source tissue: fruit body
Subunits: x * 20000, Grifola frondosa, SDS-PAGE
Molecular weight: 20000 Da (x * 20000, Grifola frondosa, SDS-PAGE)
pH optimum: pI: 7.46; 9 (congo red elastin as substrate); 9.5 (azocoll or azocasein as substrate)
pH range: 6-10.5 (more than 50% of maximal activity at pH 6 and 10.5)
Temperature optimum: 37 °C (assay at)
pH stability: 5-10 (18 h, about 20% loss of activity at 4°C); 7.2 (3 h, stable at 70°C and below, 40% loss of activity at 80°C, inactivation within 30 min at 100°C); 9 (3 h, about 30%, 55% and 90% loss of activity at 50°C, 60°C and 70°C, respectively)
Thermal stability: 50 °C (3 h, about 30% loss of activity at pH 9); 60 °C (3 h, about 55% loss of activity at pH 9); 70 °C (and below, 3 h stable at pH 7.2); 70 °C (3 h, about 90% loss of activity at pH 9); 70 °C (3 h, about 40% loss of activity with Mn2+ instead of zinc); 80 °C (3 h, 40% loss of activity at pH 7.2, 30 min, about 90% loss of activity with Mn2+ instead of zinc); 100 °C (30 min, inactivation)
Storage: -40°C, pH 7, at least a year; 4°C, in various buffers, pH 5-10, about 20% loss of activity within 18 h

Dohmae, N.; Hayashi, K.; Miki, K.; Tsumuraya, Y.; Hashimoto, Y. Purification and characterization of intracellular proteinases in Pleurotus ostreatus fruiting bodies (1995), Biosci. Biotechnol. Biochem., 59, 2074-2080.
Organisms: Pleurotus ostreatus
Substrates and products: azocasein + H2O -> ?; Bovine insulin B-chain + H2O -> ? (cleavage site: Pro29-Lys30, yielding 2 fragments: dipeptide Lys-Ala and substrate devoid of 2 C-terminal amino acids); Equine heart cytochrome c + H2O -> ?; Polyarginine + H2O -> ?; Polylysine + H2O -> ? (best substrate); protamine sulfate + H2O -> ?
Metals and ions: Zinc (requirement, 1 atom per molecule of native enzyme); Zinc (atomic absorption spectroscopy)
Inhibitors (-): 1,10-phenanthroline; 2,2'-bipyridine (1 mM, weak); 2-mercaptoethanol (not); Ag2+ (1 mM, strong); antipain (not); Cu2+ (1 mM, caseinolytic activity; strong); dithiothreitol (caseinolytic activity; weak); EDTA (50 mM, weak at 1 mM; fully restorable by Zn2+, Mn2+, Co2+); Guanidine-HCl (2 M and above, not at 1 M); Hg2+ (1 mM; strong, caseinolytic activity); L-cysteine; no inhibition (of caseinolytic activity) by chymostatin, iodoacetate, leupeptin; PMSF; N-ethylmaleimide (weak, caseinolytic activity); p-chloromercuribenzoate (weak, caseinolytic activity); phosphoramidon (not); SDS (0.1% and above, not at 0.01%); tosyl-Lys chloromethyl ketone (weak, caseinolytic); Urea (5 M, not at 2 M)
Localisation: cytosol
Source tissue: fruit body
Subunits: monomer (1 * 18000, Pleurotus ostreatus, SDS-PAGE)
Molecular weight: 18000 Da (1 * 18000, Pleurotus ostreatus, SDS-PAGE)
pH optimum: pI: 8.35; 5.6 (azocoll or azocasein as substrate)
Temperature optimum: 37 °C (assay at)
pH stability: 4-9 (18 h, 10% loss of caseinolytic activity at 4°C)
Thermal stability: 50 °C (15 min, 10% loss of caseinolytic activity); 70 °C (15 min, inactivation)
Stability: Stable to 5 h at 37°C in 0.1 M acetate buffer, pH 5, containing 2 M urea, 1 M guanidine-HCl or 0.01% SDS, inactivation at higher concentrations of urea, guanidine-HCl or SDS

Wingard, M.; Matsueda, G.; Wolfe, R.S. Myxobacter AL-1 protease II: specific peptide bond cleavage on the amino side of lysine (1972), J. Bacteriol., 112, 940-949.
Organisms: unidentified myxobacterium, unidentified myxobacterium AL-1
Protein: AL-1 [unidentified myxobacterium, unidentified myxobacterium AL-1]
Substrates and products: Azoalbumin + H2O -> ? [unidentified myxobacterium]; Azocoll + H2O -> ? (general protease substrate) [unidentified myxobacterium, unidentified myxobacterium AL-1]; Bovine insulin B-chain + H2O -> ? (cleaves only at Pro-Lys bond of oxidized insulin B-chain) [unidentified myxobacterium]; Bovine serum albumin + H2O -> ? [unidentified myxobacterium, unidentified myxobacterium AL-1]; Equine heart cytochrome c + H2O -> ? [unidentified myxobacterium]; Lysozyme + H2O -> ? [unidentified myxobacterium]; similar specificity is shown by Myxobacter sp. AL-1 proteinase II [unidentified myxobacterium, unidentified myxobacterium AL-1]; no cell-wall lytic activity [unidentified myxobacterium, unidentified myxobacterium AL-1]; No substrates are Lys-Lys, Lys-Lys-Lys [unidentified myxobacterium, unidentified myxobacterium AL-1]; Polyarginine + H2O -> ? [unidentified myxobacterium]; Vasopressin + H2O -> ? (i.e. Cys-Tyr-Phe-Gln-Asn-Cys-Pro-Lys-Gly) [unidentified myxobacterium]
Inhibitors (-): Cu2+ (not) [unidentified myxobacterium]; EDTA [unidentified myxobacterium]; Hg2+ (0.1 mM) [unidentified myxobacterium]; Mg2+ (not) [unidentified myxobacterium]; MnCl2 or soybean trypsin inhibitor; PMSF [unidentified myxobacterium]; N-ethylmaleimide (not) [unidentified myxobacterium]; Sodium citrate (0.1 M, not 0.01 M) [unidentified myxobacterium]
Localisation: extracellular [unidentified myxobacterium]; soluble [unidentified myxobacterium]
Source tissue: culture medium [unidentified myxobacterium]
Molecular weight: amino acid composition [unidentified myxobacterium]; 16600 Da (Myxobacter sp. AL-1, minimal MW deduced from amino acid composition) [unidentified myxobacterium]; 17000 Da (Myxobacter sp. AL-1, sedimentation velocity experiments) [unidentified myxobacterium]
pH optimum: 8.5-9 (azocoll as substrate) [unidentified myxobacterium]
pH range: 5.5-10 (about half-maximal activity at pH 5.5 and 10, azocoll as substrate) [unidentified myxobacterium]
Temperature optimum: 37 °C (assay at) [unidentified myxobacterium]; 60 °C [unidentified myxobacterium]
pH stability: 3-11 (1 h, stable at 37°C, azocoll as substrate) [unidentified myxobacterium]; 4-7 (18 h stable at 37°C, azocoll as substrate) [unidentified myxobacterium]
Thermal stability: 37 °C (1 h stable at pH 3-11, 18 h stable at pH 4-7) [unidentified myxobacterium]; 50 °C (18 h stable, about 10% loss of activity after 24 h) [unidentified myxobacterium]; 60 °C (4 h, about 50% loss of activity) [unidentified myxobacterium]; 70 °C (2 h, inactivation) [unidentified myxobacterium]; 70 °C (30 min, about 50% loss of activity in Tris-HCl buffer, pH 7) [unidentified myxobacterium]
Stability: No autolysis [unidentified myxobacterium]
Crystal structure: Myxobacter sp. AL-1 [unidentified myxobacterium]

Cunningham, A.; Wang, H.M.; Jones, S.R.; Kurosky, A.; Rao, L.; Harris, I.; Rhee, S.H.; Hofmann, T. Amino acid sequence of penicillopepsin. IV. Myxobacter AL-1 protease II and Staphylococcus aureus protease fragments and homology with pig pepsin and chymosin (1976), Can. J. Biochem., 54, 902-914.
Organisms: unidentified myxobacterium, unidentified myxobacterium AL-1
Protein: AL-1 [unidentified myxobacterium, unidentified myxobacterium AL-1]
Substrates and products: similar specificity is shown by Myxobacter sp. AL-1 proteinase II [unidentified myxobacterium, unidentified myxobacterium AL-1]; No substrates are Gly-DL-Leu, Gly-DL-Val, Gly-DL-Ser, Gly-DL-Phe, Gly-DL-ethionine, Gly-DL-Nor, Gly-L-Tyr, L-Leu-L-Tyr, D-Leu-Gly, L-Leu-L-Leu, DL-Leu-DL-Ala, DL-Leu-DL-Ile, DL-Leu-Gly, D-Leu-L-Tyr, D-Leu-Gly-Gly, N-benzyloxycarbonyl-L-Leu-Gly-Gly, Gly-Gly-Gly, N-benzyloxycarbonyl-Gly-L-Phe, N-benzyloxycarbonyl-L-Ala-L-Leu amide, N-benzyloxycarbonyl-Gly-Gly 4-nitrophenyl ester, N-benzyloxycarbonyl-L-Pro-Gly-Gly-Met, N-benzyloxycarbonyl-L-Ala-Gly methyl ester, Pro-Phe-Pro-Gly, polyproline, polyglycine, poly-D-lysine, Ala-Pro-Lys, Ala-Pro-Ala-Asp-Gly-Leu-Lys [unidentified myxobacterium, unidentified myxobacterium AL-1]; Penicillopepsin + H2O -> ? (cleaves on N-terminal side of Lys residues, yielding peptides of 144, 125, 110, 63, 20 and 16 amino acid residues) [unidentified myxobacterium, unidentified myxobacterium AL-1]

Hori, T.; Kumasaka, T.; Yamamoto, M.; Nonaka, T.; Tanaka, N.; Hashimoto, Y.; Ueki, T.; Takio, K. Structure of a new 'aspzincin' metalloendopeptidase from Grifola frondosa: implications for the catalytic mechanism and substrate specificity based on several different crystal forms (2001), Acta Crystallogr. Sect. D, D57, 361-368.
Organisms: Grifola frondosa
Protein: edible mushroom
Metals and ions: Zn2+ (contains 2 zinc ligands)
Subunits: monomer
Crystal structure: solved in 4 crystal forms, triclinic space group P1, unit cell parameters a : 30.8 A, b : 40.5 A, c : 30.5 A, monoclinic space group C2, unit cell parameters a : 43.6 A, b : 41.9 A, c : 76.9 A, tetragonal space group P4(3), unit cell parameters a : b : 30.2 A, c : 308.0 A, and hexangonal P6(5)22, unit cell parameters a : b 58.7 A, c : 145.2 A, hanging-drop vapour-diffusion method
Names used: aspzincin metalloendopeptidase; GFMEP

Nonaka, T.; Hashimoto, Y.; Takio, K. Kinetic characterization of lysine-specific metalloendopeptidases from Grifola frondosa and Pleurotus ostreatus fruiting bodies (1998), J. Biochem., 124, 157-162.
Organisms: Grifola frondosa, Pleurotus ostreatus
Protein: MEP (P81054) (edible mushroom) [Grifola frondosa]; MEP (P81055) (edible mushroom) [Pleurotus ostreatus]
Substrates and products: 2,4-dinitrophenyl-ADKLSW + H2O -> ? [Grifola frondosa]; 2,4-dinitrophenyl-APKLSW + H2O -> ? [Grifola frondosa]; 2,4-dinitrophenyl-APKLSW + H2O -> 2,4-dinitrophenyl-Ala-Pro + KLSW [Grifola frondosa]; 2,4-dinitrophenyl-ARKLSW + H2O -> ? [Grifola frondosa]; 2,4-dinitrophenyl-ARKLSW + H2O -> 2,4-dinitrophenyl-Ala-Arg + KLSW [Grifola frondosa]; 2,4-dinitrophenyl-ATKDSW + H2O -> ? [Grifola frondosa]; 2,4-dinitrophenyl-ATKDSW + H2O -> 2,4-dinitrophenyl-Ala-Thr + KDSW [Grifola frondosa]; 2,4-dinitrophenyl-ATKLSTSW + H2O -> ? [Grifola frondosa]; 2,4-dinitrophenyl-ATKLSTSW + H2O -> 2,4-dinitrophenyl-Ala-Thr + KLSTSW [Grifola frondosa]; 2,4-dinitrophenyl-ATKLSW + H2O -> ? [Grifola frondosa]; 2,4-dinitrophenyl-ATKLSW + H2O -> 2,4-dinitrophenyl-Ala-Thr + KLSW [Grifola frondosa]; 2,4-dinitrophenyl-ATKRSW + H2O -> ? [Grifola frondosa]; 2,4-dinitrophenyl-ATKRSW + H2O -> 2,4-dinitrophenyl-Ala-Thr + KRSW [Grifola frondosa]; 2,4-dinitrophenyl-DADKLSW + H2O -> ? [Grifola frondosa]; 2,4-dinitrophenyl-DADKLSW + H2O -> 2,4-dinitrophenyl-DAD + KLSW [Grifola frondosa]; 2,4-dinitrophenyl-DATKLSW + H2O -> ? [Grifola frondosa]; 2,4-dinitrophenyl-DATKLSW + H2O -> 2,4-dinitrophenyl-DAT + KLSW [Grifola frondosa]; 2,4-dinitrophenyl-Ser-Thr-Ala-Thr-Lys-Leu-Ser-Trp + H2O -> ? (fluorescent peptide substrate) [Grifola frondosa, Pleurotus ostreatus]; 2,4-dinitrophenyl-STATKLSW + H2O -> ? [Grifola frondosa]; 2,4-dinitrophenyl-STATKLSW + H2O -> 2,4-dinitrophenyl-STAT + KLSW [Grifola frondosa]; azocasein + H2O -> ? [Grifola frondosa, Pleurotus ostreatus]; peptides with aspartic acid adjacent to the Lys residue are poor substrates, 2,4-dinitrophenyl-Thr-Lys-Trp and peptides with substitution of L-Arg, L-ornithine, or D-Lys are no substrates [Grifola frondosa, Pleurotus ostreatus]
Metals and ions: Co2+ (can substitute for Zn2+, enhances activity) [Pleurotus ostreatus]; Zn2+ (zinc-metalloendopetidase) [Grifola frondosa, Pleurotus ostreatus]
Inhibitors (-): 2,4-dinitrophenyl-Ala-Thr-D-lysine-Leu-Ser-Try [Grifola frondosa]
Ki: 0.0399 mM for 2,4-dinitrophenyl-Ala-Thr-D-lysine-Leu-Ser-Try (pH 9.5, 37°C) [Grifola frondosa]
KM: 0.0088 mM for 2,4-dinitrophenyl-DATKLSW (pH 9.5, 37°C) [Grifola frondosa]; 0.0111 mM for 2,4-dinitrophenyl-APKLSW (pH 9.5, 37°C) [Grifola frondosa]; 0.0114 mM for 2,4-dinitrophenyl-STATKLSW (pH 9.5, 37°C) [Grifola frondosa]; 0.0116 mM for 2,4-dinitrophenyl-ADKLSW (pH 9.5, 37°C) [Grifola frondosa]; 0.0121 mM for 2,4-dinitrophenyl-ATKLSW (pH 9.5, 37°C) [Grifola frondosa]; 0.0133 mM for 2,4-dinitrophenyl-ATKLSTSW (pH 9.5, 37°C) [Grifola frondosa]; 0.0152 mM for 2,4-dinitrophenyl-ARKLSW (pH 9.5, 37°C) [Grifola frondosa]; 0.0155 mM for 2,4-dinitrophenyl-DADKLSW (pH 9.5, 37°C) [Grifola frondosa]; 0.0177 mM for 2,4-dinitrophenyl-ATKRSW (pH 9.5, 37°C) [Grifola frondosa]; 0.0249 mM for 2,4-dinitrophenyl-ATKDSW (pH 9.5, 37°C) [Grifola frondosa]
kcat: 0.12 s-1 for 2,4-dinitrophenyl-DADKLSW (pH 9.5, 37°C) [Grifola frondosa]; 0.25 s-1 for 2,4-dinitrophenyl-ATKDSW (pH 9.5, 37°C) [Grifola frondosa]; 0.99 s-1 for 2,4-dinitrophenyl-ATKLSTSW (pH 9.5, 37°C) [Grifola frondosa]; 1.3 s-1 for 2,4-dinitrophenyl-ADKLSW (pH 9.5, 37°C) [Grifola frondosa]; 3 s-1 for 2,4-dinitrophenyl-ATKLSW (pH 9.5, 37°C) [Grifola frondosa]; 3.7 s-1 for 2,4-dinitrophenyl-ATKRSW (pH 9.5, 37°C) [Grifola frondosa]; 5.1 s-1 for 2,4-dinitrophenyl-DATKLSW (pH 9.5, 37°C) [Grifola frondosa]; 5.5 s-1 for 2,4-dinitrophenyl-APKLSW (pH 9.5, 37°C) [Grifola frondosa]; 17.6 s-1 for 2,4-dinitrophenyl-ATKLSTSW (pH 9.5, 37°C) [Grifola frondosa]; 21 s-1 for 2,4-dinitrophenyl-STATKLSW (pH 9.5, 37°C) [Grifola frondosa]; 54.7 s-1 for 2,4-dinitrophenyl-ARKLSW (pH 9.5, 37°C) [Grifola frondosa]
pH optimum: 5.6 (azocasein hydrolysis) [Pleurotus ostreatus]; 8.5 (rather active with fluorogenic peptide substrates than at pH 5.0) [Pleurotus ostreatus]; 9.5 [Grifola frondosa]
pH range: 6-10.5 (exhibits more than 50% of the maximal activity over this range) [Grifola frondosa]
Names used: GFMEP [Grifola frondosa]; POMEP [Pleurotus ostreatus]

Rao, K.C.; Carruth, R.T.; Miyagi, M. Proteolytic 18O labeling by peptidyl-Lys metalloendopeptidase for comparative proteomics (2005), J. Proteome Res., 4, 507-514.
Organisms: Grifola frondosa
Protein: commercial preparation
Application: molecular biology (proteolytic 18O labeling method employing enzyme for use in comparative proteomics. Enzyme incorporates only a single 18O atom into the carboxyl terminus of each proteolytically generated peptide. Method provides accurate quantification results for isotopically labeled peptides)

Rao, K.C.; Palamalai, V.; Dunlevy, J.R.; Miyagi, M. Peptidyl-Lys metalloendopeptidase-catalyzed 18O labeling for comparative proteomics: application to cytokine/lipolysaccharide-treated human retinal pigment epithelium cell line (2005), Mol. Cell. Proteomics, 4, 1550-1557.
Organisms: Grifola frondosa
Protein: commercial preparation
Application: molecular biology (biological application for enzyme-based proteolytic 18O labeling method characterizing the proteome changes of cytokine/lipolysaccharide-treated versus untreated human retinal pigment epithelium cell line)

Coussot, G.; Hawke, D.H.; Mularz, A.; Koomen, J.M.; Kobayashi, R. A method for the isolation of blocked N-terminal peptides (2007), Anal. Biochem., 361, 302-304.
Organisms: Bos taurus
Application: synthesis isolation of blocked N-terminal peptides

Kishimoto, T.; Kondo, J.; Takai-Igarashi, T.; Tanaka, H. Accurate mass comparison coupled with two endopeptidases enables identification of protein termini (2011), Proteomics, 11, 485-489.
Organisms: Grifola frondosa
Application: molecular biology (a method for detecting protein termini on both the amino and the carboxyl side, regardless of terminal modifications, such as N-acetylation is established. This method requires LC-MS/MS combined with two endopeptidases (lysyl endopeptidase) Lys-C and peptidyl-Lys metalloendopeptidase (Lys-N))
Names used: Lys-N; peptidyl-Lys metalloendopeptidase

Oedum, A.S.; Oestergaard, S.; Noerby, I.; Meldal, M.; Olesen, K. Heterologous expression of peptidyl-Lys metallopeptidase of Armillaria mellea and mutagenic analysis of the recombinant peptidase (2016), J. Biochem., 159, 461-470 .
Organisms: Armillaria mellea
Protein: MEP (Q9Y7F7)
Substrates and products: substrate specificity of wild-type and mutant enzymes, overview; SAQKFVS + H2O -> SAQ + KFVS; SAQKIVS + H2O -> SAQ + KIVS; SAQKLVS + H2O -> SAQ + KLVS; SAQKMFS + H2O -> SAQ + KMFS; SAQKMIS + H2O -> SAQ + KMIS; SAQKMLS + H2O -> SAQ + KMLS; SAQKMNS + H2O -> SAQ + KMNS; SAQKMRS + H2O -> SAQ + KMRS; SAQKMRVR + H2O -> SAQ + KMRVR; SAQKMRVS + H2O -> SAQ + KMRVS; SAQKMSS + H2O -> SAQ + KMSS; SAQKMVF + H2O -> SAQ + KMVF; SAQKMVL + H2O -> SAQ + KMVL; SAQKMVR + H2O -> SAQ + KMVR; SAQKMVS + H2O -> SAQ + KMVS; SAQKMVV + H2O -> SAQ + KMVV; SAQKNVS + H2O -> SAQ + KNVS; SAQKRVS + H2O -> SAQ + KRVS; SAQKSVS + H2O -> SAQ + KSVS; SAQKVVS + H2O -> SAQ + KVVS; SFQKMVS + H2O -> SFQ + KMVS; SLQKMVS + H2O -> SLQ + KMVS; SMQKMVS + H2O -> SMQ + KMVS; SNQKMVS + H2O -> SNQ + KMVS; SSQKMVS + H2O -> SSQ + KMVS; SVQKMVS + H2O -> SVQ + KMVS
Metals and ions: Zn2+ (enzyme Am-LysN has three zinc coordinating residues His119, His123 and Asp132 while two water molecules act as fourth and fifth zinc ligand)
KM: Michealis-Menten equation by nonlinear regression; 0.00037 mM for SAQKRVS (recombinant wild-type enzyme, pH 7.5, temperature not specified in the publication); 0.00076 mM for SAQKMRS (recombinant wild-type enzyme, pH 7.5, temperature not specified in the publication); 0.0025 mM for SAQKMVS (recombinant wild-type enzyme, pH 7.5, temperature not specified in the publication); 0.00393 mM for SAQKMVR (recombinant wild-type enzyme, pH 7.5, temperature not specified in the publication)
kcat: 0.26 s-1 for SAQKRVS (recombinant wild-type enzyme, pH 7.5, temperature not specified in the publication); 0.64 s-1 for SAQKMRS (recombinant wild-type enzyme, pH 7.5, temperature not specified in the publication); 1 s-1 for SAQKMVS (recombinant wild-type enzyme, pH 7.5, temperature not specified in the publication); 1.51 s-1 for SAQKMVR (recombinant wild-type enzyme, pH 7.5, temperature not specified in the publication)
kcat/KM: 207.7 mM-1 s-1 for SAQKRVS (recombinant wild-type enzyme, pH 7.5, temperature not specified in the publication); 384.2 mM-1 s-1 for SAQKMVR (recombinant wild-type enzyme, pH 7.5, temperature not specified in the publication); 400 mM-1 s-1 for SAQKMVS (recombinant wild-type enzyme, pH 7.5, temperature not specified in the publication); 842.1 mM-1 s-1 for SAQKMRS (recombinant wild-type enzyme, pH 7.5, temperature not specified in the publication)
Function: malfunction (mutants with extended S1' binding pocket show specificity towards arginine in subsites S2'-S4' compared to the wild-type protease resulting from the additional negative charge which attract and interact with positively charged residues better than the wild-type. The strict lysine specificity at P1' is preserved in the recombinant rAm-LysN. Relative specificity of site-directed mutants in the substrate binding sites of rAm-LysN compared to the wild-type enzyme with the reference peptide SAQKMVS, overview); identification of catalytic residues (Y85, E120, H123, T130, D132, Y135, G136, and D156) and mechanism of work, overview. The S1' binding pocket of LysN is quite narrow and lined with negative charge to specifically accommodate lysine. Residues M65, D83, V88, A101, T105, Q131, Q137, and E159 are involved in substrate specificity. Homology model of Am-LysN based on the crystal structure of Gf-LysN, molecular dynamic simulations, proposed subsite interaction, structure-function analysis, overview; physiological function (peptidyl-Lys metallopeptidase (LysN) from Armillaria mellea is an aspzincin metalloprotease, which cleaves in front of lysines)
Variants: A101D (site-directed mutagenesis, the mutant shows increased specificity towards arginine in subsites S2'-S4' compared to the wild-type protease); D132N (site-directed mutagenesis, mutation in the zinc binding motif, leading to a significant decrease in activity, showing 16% of wild-type protease activity); D156A (site-directed mutagenesis, 99% reduced activity compared to wild-type); E120Q (site-directed mutagenesis, mutation in the zinc binding motif, 97% reduced activity compared to wild-type); G136L (site-directed mutagenesis, 96% reduced activity compared to wild-type); H123R (site-directed mutagenesis, mutation in the zinc binding motif, leading to 99% decrease in activity compared to wild-type); T105D (site-directed mutagenesis, the mutant shows increased specificity towards arginine in subsites S2'-S4' compared to the wild-type protease); T130A (site-directed mutagenesis, 96% reduced activity compared to wild-type); Y135F (site-directed mutagenesis, 95% reduced activity compared to wild-type); Y135W (site-directed mutagenesis, 95% reduced activity compared to wild-type); Y85L (site-directed mutagenesis, 97% reduced activity compared to wild-type)
pH optimum: 7.5 (assay at)
Cloning: gene lysn, recombinant expression of C-terminally His6-tagged wild-type and mutant enzymes in Escherichia coli strain strain BL21(DE3) or Pichia pastoris strain CBS 704, expression method evaluation
Purification: recombinant His6-tagged wild-type and mutant enzymes from Escherichia coli strain strain BL21(DE3) or Pichia pastoris strain CBS 704
Names used: Am-LysN; aspzincin metalloprotease; LysN; peptidyl-Lys metallopeptidase

Oedum, A.S.; Olesen, K.; Oestergaard, S.; Thim, L.; Noerby, I.; Meldal, M. Substrate specificity profiling of peptidyl-Lys metallopeptidase of Armillaria mellea by FRET based peptide library (2015), Protein Pept. Lett., 22, 514-524 .
Organisms: Armillaria mellea
Protein: MEP (Q9Y7F7)
Substrates and products: K(2-aminobenzamide)MRFKRRRK(N-2,4-dinitrophenyl) + H2O -> ? (best substrate. LysN exhibits strict specificity for lysine in S1', and has less specificity moving further away from the scissile bond. Additivity between the subsites is observed. Based on a homology structure model, the reference substrate is fitted into the active site using molecular dynamics to propose peptide-enzyme interactions); substrate specificity profiling of peptidyl-Lys metallopeptidase of Armillaria mellea by FRET based peptide library
Names used: LysN; peptidyl-Lys metallopeptidase